BLOC1S6 (pallidin homolog (mouse))
Signalling relations curated in SPIKE. Organism: Homo sapiens.

- Interacts with: DTNBP1 (Y2H) [PMID 15102850, 17145710]; LURAP1 (Y2H) [PMID 17145710]; BLOC1S3 (Y2H) [PMID 15102850, 17145710]; BLOC1S6 (Y2H) [PMID 15102850, 16189514]; BLOC1S6 (Y2H) [PMID 15102850, 16189514]; NDC80 (IP) [PMID 16189514]; BLOC1S5 (Y2H) [PMID 17145710]; EXOC8 (IP) [PMID 16189514]; SKA1 (Y2H) [PMID 16189514, 17145710]; NTAQ1 (Y2H) [PMID 16189514]; PLEKHF2 (IP) [PMID 16189514]; SNAPIN (Y2H) [PMID 15102850, 17145710]; BLOC1S4 (Y2H) [PMID 17145710]; EPS8 (IP) [PMID 16189514]; PLEKHA5 (Y2H) [PMID 20936779]; BLOC1S1 (Y2H) [PMID 15102850, 17145710]; BLOC1S2 (Y2H) [PMID 15102850, 17145710]; WASHC3 (Y2H) [PMID 16189514]; AGGF1 (IP) [PMID 16189514]